Phosphatidylethanolamine Biosynthesis PE(9D3/11D5) (SMP0030350, PW031232)

Organism: Homo sapiens
Category: Metabolite Pathway / Metabolic

Summary
Phosphatidylethanolamines (PE) are a class of phospholipids that incorporate a phosphoric acid headgroup into a diacylglycerol backbone. They are the second most abundant phospholipid in eukaryotic cell membranes, and contrary to phosphatidylcholine, it is concentrated with phosphatidylserine in the cell membrane's inner leaflet. In Homo sapiens, there exist two phosphatidylethanolamine biosynthesis pathways. In the visualization, all enzymes that are dark green in colour are membrane-localized. The first pathway synthesizes phosphatidylethanolamine from ethanolamine via the Kennedy pathway. First, the cytosol-localized enzyme choline/ethanolamine kinase catalyzes the conversion of choline into phosphocholine. Second, choline-phosphate cytidylyltransferase, localized to the endoplasmic reticulum membrane, catalyzes the conversion of phosphocholine to CDP-choline. Last, choline/ethanolaminephosphotransferase catalyzes phosphatidylcholine biosynthesis from CDP-choline. It requires either magnesium or manganese ions as cofactors. Phosphatidylethanolamine is also synthesized from phosphatidylserine at the mitochondrial inner membrane by phosphatidylserine decarboxylase. Phosphatidylserine, itself, is synthesized using a base-exchange reaction with phosphatidylcholine. This reaction is catalyzed by phosphatidylserine synthase which is located in the endoplasmic reticulum membrane.

Steps
1. Ethanolamine + Adenosine triphosphate => Adenosine diphosphate + Hydrogen Ion + O-Phosphoethanolamine; enzyme: Choline kinase alpha (CHKA); EC 2.7.1.82
2. Cytidine triphosphate + O-Phosphoethanolamine => CDP-Ethanolamine + Pyrophosphate; enzyme: Ethanolamine-phosphate cytidylyltransferase (PCYT2); EC 2.7.7.14
3. CDP-Ethanolamine + DG(9D3/11D5/0:0) => Cytidine monophosphate + PE(9D3/11D5); enzyme: Choline/ethanolaminephosphotransferase 1 (CEPT1)
4. PC(9D3/11D5) + L-Serine => Choline + PS(9D3/11D5); enzyme: Phosphatidylserine synthase 1 (PTDSS1); EC 2.7.8.-
5. PS(9D3/11D5) => Carbon dioxide + PE(9D3/11D5); enzyme: Phosphatidylserine decarboxylase proenzyme (PISD)

Linked pathways
Phosphatidylcholine Biosynthesis via PC(9D3/11D5)

Proteins
Phosphatidylserine synthase 1 (PTDSS1, P48651); Phosphatidylserine decarboxylase proenzyme (PISD, Q9UG56); Ethanolamine-phosphate cytidylyltransferase (PCYT2, Q99447); Choline/ethanolaminephosphotransferase 1 (CEPT1, Q9Y6K0); Choline kinase alpha (CHKA, P35790)

Metabolites
Adenosine diphosphate; Adenosine triphosphate; CDP-Ethanolamine; Carbon dioxide; Choline; Cytidine monophosphate; Cytidine triphosphate; DG(9D3/11D5/0:0); Ethanolamine; Hydrogen Ion; L-Serine; O-Phosphoethanolamine; PC(9D3/11D5); PE(9D3/11D5); PS(9D3/11D5); Pyrophosphate

References
PMID 22791820, PMID 10893425, PMID 19915674, PMID 1618328, PMID 16554811, PMID 15489334, PMID 9083101, PMID 14702039